Possible Homo sapiens genes, matched automatically to the figure's text: YAP1, SMO, NANOG
Possible Mus musculus genes, matched automatically to the figure's text: Yap1, Smo, Och, Nanog, st

Caption: Relationship between GLI1 and YAP1 and the proposed model for physalin A-induced CSC death. (A) Scatter-plot of GLI1 and YAP1 expression in breast cancer patients (based on publicly available TCGA data). Spearman’s correlation coefficient and p-values are shown in this analysis. (B) The proposed schema suggests that physalin A regulates the canonical Hedgehog signaling pathway, induces down-regulation of YAP1, and inhibits BCSC. GLI1 also regulates the expression of YAP1. Inhibition of GLI1 and YAP1 contributes to the inhibition of BCSC formation.
Paper: Physalin A, 13,14-Seco-16, 24-Cyclo-Steroid, Inhibits Stemness of Breast Cancer Cells by Regulation of Hedgehog Signaling Pathway and Yes-Associated Protein 1 (YAP1). Yu-Chan Ko, et al. Int J Mol Sci. 2021 Aug;22(16):8718. PMC8395918, F7
Pathway figure: Physalin A, 13,14-Seco-16, 24-Cyclo-Steroid, Inhibits Stemness of Breast Cancer Cells by Regulation of Hedgehog Signaling Pathway and Yes-Associated Protein 1 (YAP1)
